Dnai4 (MGI:MGI:2385328)
GO-CAM causal activity model. Organism: Mus musculus.

Annotated activities:
- Dnai4 acts causally upstream of or within hematopoietic progenitor cell differentiation [mutant phenotype: PMID 24029230]